Relations of Homo sapiens WFDC13 in Comparative Toxicogenomics Database, through Pathway Commons

WFDC13 is affected by 17beta-estradiol [PMID 31614463]; Resveratrol [PMID 23557933]; benzo[a]pyrene [PMID 27901495]; cadmium atom [PMID 24376830]; folic acid [PMID 21867686].